Regulon: sigM regulon
Species: Corynebacterium glutamicum ATCC 13032
Database: Abasy Atlas
Regulator gene: cg3420

Targets (17):
- sufC (cg1762), Iron-regulated ABC transporter ATPase subunit: strong evidence
- cg0691, molecular chaperone GroEL: weak evidence
- sufD (cg1763), components of an uncharacterized iron-regulated ABC-type transporter: strong evidence
- cg3299, thioredoxin: strong evidence
- cg1759: strong evidence
- cg1091, hypothetical protein: weak evidence
- cg3078, hypothetical protein: weak evidence
- sufR (cg1765), transcriptional regulator: strong evidence
- sufS (cg1761), cysteine desulfhydrase / selenocysteine lyase: strong evidence
- trxB (cg3422), thioredoxin reductase: strong evidence
- cg1696, major facilitator superfamily permease: weak evidence
- sufU (cg1760), NifU homologs involved in Fe-S cluster formation: strong evidence
- cg3423, thioredoxin: strong evidence
- groS (cg0690), co-chaperonin GroES: weak evidence
- clpB (cg3079), ATP-dependent protease: weak evidence
- cg1764, component of an uncharacterized iron-regulated ABC-type transporter: strong evidence
- cg3424, N-acetymuramyl-L-alanine amidase: strong evidence
